Text mining of the figure suggests these Homo sapiens genes: F10, F9, AK3, F8, LARGE1, F11

Caption: In the cell-based model of coagulation, initiation occurs on tissue factor (TF)-bearing cells, via the extrinsic pathway, and results in the activation of small amounts of thrombin. Thrombin generated on the TF-bearing cell amplifies the procoagulant response by activating additional coagulation factors and platelets. The large burst of thrombin required for formation of a fibrin clot is generated on platelet surfaces during the propagation phase. Adapted with permission from REF., Wiley.
Paper: Trauma-induced coagulopathy. Ernest E. Moore, et al. Nat Rev Dis Primers. ;7(1):30-30. PMC9107773, F3
Pathway figure: Cell-based model of coagulation
